mucin core 1 and core 2 O-glycosylation (MetaCyc pathway; reactions matched in BKMS-react)

- N-acetylgalactosaminide beta-1,3-galactosyltransferase (EC 2.4.1.122) [Homo sapiens C1GALT1; Mus musculus C1galt1]: UDP-alpha-D-galactose + N-acetyl-alpha-D-galactosaminyl-R = UDP + beta-D-galactosyl-(1->3)-N-acetyl-alpha-D-galactosaminyl-R
   note: natural substrates, protein
   ids: KEGG R05908; MetaCyc 2.4.1.122-RXN; BRENDA BR47531,BS355181
- beta-1,3-galactosyl-O-glycosyl-glycoprotein beta-1,6-N-acetylglucosaminyltransferase (EC 2.4.1.102) [Homo sapiens GCNT1, GCNT3, GCNT4; Mus musculus Gcnt1, Gcnt3, Gcnt4]: UDP-N-acetyl-alpha-D-glucosamine + core 1 = core 2 + H+ + UDP
   note: natural substrates
   ids: MetaCyc 2.4.1.102-RXN
- beta-1,3-galactosyl-O-glycosyl-glycoprotein beta-1,3-N-acetylglucosaminyltransferase (EC 2.4.1.146) [Homo sapiens B3GNT3; Mus musculus B3gnt3]: UDP-N-acetyl-alpha-D-glucosamine + core 2 = O-3-{N-acetyl-beta-D-glucosaminyl-(1rarr3)-beta-D-galactosyl-(1rarr3)-[N-acetyl-beta-D-glucosaminyl-(1rarr6)]-N-acetyl-alpha-D-galactosaminyl}-L-seryl/threonyl-[protein] + H+ + UDP
   note: natural substrates, protein
   ids: MetaCyc 2.4.1.146-RXN
- beta-galactoside alpha-2,3-sialyltransferase (EC 2.4.3.4) [Homo sapiens ST3GAL1, ST3GAL2, ST3GAL4; Mus musculus St3gal1, St3gal2, St3gal4]: CMP-N-acetyl-beta-neuraminate + core 1 = sialyl-T-antigen + CMP + H+
   note: natural substrates, protein
   ids: MetaCyc 2.4.99.4-RXN
- polypeptide N-acetylgalactosaminyltransferase (EC 2.4.1.41) [Homo sapiens GALNT1, GALNT2, GALNT3, GALNT4, GALNT5, GALNT6, GALNT7, GALNT8, GALNT9, GALNT10, GALNT11, GALNT12; Mus musculus Galnt1, Galnt2, Galnt3, Galnt4, Galnt5, Galnt6, Galnt7, Galnt10, Galnt11, Galnt12, Galnt13, Galnt14]: UDP-N-acetyl-alpha-D-galactosamine + [protein]-(L-serine/L-threonine) = Tn antigen + UDP + H+
   note: natural substrates, protein
   ids: MetaCyc 2.4.1.41-RXN
Gene names in square brackets are Swiss-Prot proteins with that EC number.